Organism: Penicillium expansum MD-8
Core enzymes: HR-PKS, PT (DMATS)

Genes, in cluster order
- cnsA (PEX2_055350; XP_016600807.1): FAD-linked oxidoreductase CnsA
- cnsB (PEX2_055360; XP_016600808.1): decarboxylase CnsB
- cnsC (PEX2_055370; XP_016600809.1): cytochrome P450 monooxygenase CnsC
- cnsD (PEX2_055380; XP_016600810.1): catalase CnsD
- cnsE (PEX2_055390; XP_016600811.1): methyltransferase CnsE
- cnsF (PEX2_055400; XP_016600812.1): DMATS-type prenyltransferase CnsF
- cnsG (PEX2_055410; XP_016600813.1): CoA ligase CnsG
- cnsH (PEX2_055420; XP_016600814.1): hydrolase CnsH
- cnsI (PEX2_055430; XP_016600815.1): polyketide synthase CnsI
- cnsJ (PEX2_055440; XP_016600816.1): 2OG-Fe(II)-dependent dioxygenase CnsJ
- cnsK (PEX2_055450; XP_016600817.1): acyltransferase CnsK
- cnsL (PEX2_055460; XP_016600818.1): major facilitator superfamily transporter CnsL
- cnsM (PEX2_055470; XP_016600819.1): 2OG-Fe(II)-dependent dioxygenase CnsM
- cnsN1 (PEX2_055480; XP_016600820.1): transcription factor CnsN1
- cnsN2 (PEX2_055480; XP_016600820.1): aldolase CnsN2
- cnsO (PEX2_055490; XP_016600821.1): major facilitator superfamily transporter CnsO
- cnsP (PEX2_055500; XP_016600822.1): 2OG-Fe(II)-dependent dioxygenase CnsP

References: PMID 25571861, doi:10.1002/anie.201411297

The cluster makes communesin B (FunBGCs FBGC00301).